MNXR135112: Aromatic alcohol:NADP+ oxidoreductase

Reaction: an aromatic alcohol + NADP(+) = benzaldehyde + NADPH
Not balanced or not checked.
EC numbers: 1.1.1.91 (aryl-alcohol dehydrogenase (NADP(+)))

The same reaction in each source database:
- ModelSEED rxn06008 (Aromatic alcohol:NADP+ oxidoreductase; Aromatic alcohol:NAD+ oxidoreductase; R01488): NADP + Aromatic alcohol = NADPH + H+ + Aromatic aldehyde
